A lipid-related gene of Danio rerio (LIPID MAPS Proteome Database).

Similarity: Contains ENTH (epsin N-terminal homology) domain.
GO function: phospholipid binding (IEA)
Domains: AP180 N-terminal homology (ANTH) domain; ENTH_VHS; Epsin-like_N; ILWEQ_dom

The entry described above is hip1, huntingtin interacting protein 1 (Danio rerio).